Reaction: 2 O2 + Reduced acceptor + Dihomolinoleate <-> Unknown + H2O + Acceptor (SABIO-RK)

Homo sapiens: prostaglandin-endoperoxide synthase (EC 1.14.99.1), PTGS2 (P35354). Source: Divergent cyclooxygenase responses to fatty acid structure and peroxide level in fish and mammalian prostaglandin H synthases (PMID 16770009).
  Reduced acceptor + O2 + Dihomolinoleate => Unknown + H2O + Acceptor; inhibited by Aspirin
  O2 + Reduced acceptor + Dihomolinoleate => H2O + Unknown + Acceptor; rate law Michaelis-Menten; recombinant; pH 7.2, 25 °C; concentration(Dihomolinoleate) 2e-06 to 0.00015 M, Km(Dihomolinoleate) 5.2e-06 ± 8e-07 M
Ovis aries: prostaglandin-endoperoxide synthase (EC 1.14.99.1), PTGS1 (P05979). Source: Divergent cyclooxygenase responses to fatty acid structure and peroxide level in fish and mammalian prostaglandin H synthases (PMID 16770009).
  O2 + Reduced acceptor + Dihomolinoleate => H2O + Unknown + Acceptor; tissue seminal vesicle; rate law Michaelis-Menten; pH 7.2, 25 °C; Km(Dihomolinoleate) 9.1e-06 ± 1.4e-06 M, concentration(Dihomolinoleate) 2e-06 to 0.00015 M
Salvelinus fontinalis: prostaglandin-endoperoxide synthase (EC 1.14.99.1), PGS-2 (Q9PW89). Source: Divergent cyclooxygenase responses to fatty acid structure and peroxide level in fish and mammalian prostaglandin H synthases (PMID 16770009).
  Reduced acceptor + Dihomolinoleate + O2 => Unknown + Acceptor + H2O; inhibited by Aspirin